RHEA:15521: glycylpeptide N-tetradecanoyltransferase

Enzyme classification: EC 2.3.1.97, glycylpeptide N-tetradecanoyltransferase
Equation: N-terminal glycyl-[protein] + tetradecanoyl-CoA = N-tetradecanoylglycyl-[protein] + CoA + H(+)
Left side:
- N-terminal glycyl-[protein]: GENERIC:12666; reactive part a N-terminal Gly residue (CHEBI:64723)
- tetradecanoyl-CoA [myristoyl-CoA(4−)]: CHEBI:57385; formula C35H58N7O17P3S, charge -4; SMILES CCCCCCCCCCCCCC(=O)SCCNC(=O)CCNC(=O)[C@H](O)C(C)(C)COP(=O)([O-])OP(=O)([O-])OC[C@H]1O[C@@H](n2cnc3c(N)ncnc32)[C@H](O)[C@@H]1OP(=O)([O-])[O-]
Right side:
- N-tetradecanoylglycyl-[protein]: GENERIC:12667; reactive part N-terminal N-tetradecanoylglycyl residue (CHEBI:133050)
- CoA [coenzyme A(4−)]: CHEBI:57287; formula C21H32N7O16P3S, charge -4; SMILES CC(C)(COP(=O)([O-])OP(=O)([O-])OC[C@H]1O[C@@H](n2cnc3c(N)ncnc32)[C@H](O)[C@@H]1OP(=O)([O-])[O-])[C@@H](O)C(=O)NCCC(=O)NCCS
- H(+) [hydron]: CHEBI:15378; formula H, charge 1; SMILES [H+]
Reaction SMILES (left to right): *C(=O)C[NH3+].CCCCCCCCCCCCCC(=O)SCCNC(=O)CCNC(=O)[C@H](O)C(C)(C)COP(=O)([O-])OP(=O)([O-])OC[C@H]1O[C@@H](N2C=NC3=C2N=CN=C3N)[C@H](O)[C@@H]1OP(=O)([O-])[O-]>>*C(=O)CNC(=O)CCCCCCCCCCCCC.CC(C)(COP(=O)([O-])OP(=O)([O-])OC[C@H]1O[C@@H](N2C=NC3=C2N=CN=C3N)[C@H](O)[C@@H]1OP(=O)([O-])[O-])[C@@H](O)C(=O)NCCC(=O)NCCS.[H+]
Status: approved, chemically balanced.
Gene Ontology function: GO:0004379 glycylpeptide N-tetradecanoyltransferase activity
Cross-references: MetaCyc 2.3.1.97-RXN; KEGG R03992

Enzymes curated in Swiss-Prot (36 proteins, 32 organisms):
- Aspergillus nidulans (strain FGSC A4 / ATCC 38163 / CBS 112.46 / NRRL 194 / M139) (Emericella nidulans): swoF, Glycylpeptide N-tetradecanoyltransferase (Q8TFN1; experimental; PMID:12455958)
- Bos taurus (Bovine): NMT1, Glycylpeptide N-tetradecanoyltransferase 1 (P31717; experimental; PMID:8452528); NMT2, Glycylpeptide N-tetradecanoyltransferase 2 (Q9N181; by similarity)
- Candida albicans (strain SC5314 / ATCC MYA-2876) (Yeast): NMT1, Glycylpeptide N-tetradecanoyltransferase (P30418; experimental; PMID:1569105, PMID:8300631, PMID:9115247)
- Homo sapiens (Human): NMT2, Glycylpeptide N-tetradecanoyltransferase 2 (O60551; experimental; PMID:25255805, PMID:32103017, PMID:9506952); NMT1, Glycylpeptide N-tetradecanoyltransferase 1 (P30419; experimental; PMID:22865860, PMID:25255805, PMID:32103017, PMID:32111831, PMID:32686708, PMID:34999170, PMID:9353336, PMID:9506952)
- Mus musculus (Mouse): Nmt1, Glycylpeptide N-tetradecanoyltransferase 1 (O70310; experimental; PMID:15753093); Nmt2, Glycylpeptide N-tetradecanoyltransferase 2 (O70311; by similarity)
- Plasmodium falciparum: NMT, Glycylpeptide N-tetradecanoyltransferase (Q9U419; experimental; PMID:10816442, PMID:18973776)
- Plasmodium falciparum (isolate 3D7): NMT, Glycylpeptide N-tetradecanoyltransferase (Q8ILW6; experimental; PMID:16750579)
- Saccharomyces cerevisiae (strain ATCC 204508 / S288c) (Baker's yeast): NMT1, Glycylpeptide N-tetradecanoyltransferase (P14743; physiological direction left-to-right; experimental; PMID:11478885, PMID:3106975, PMID:8430078, PMID:8955162)
- Acanthamoeba polyphaga mimivirus (APMV): MIMI_L621, Putative glycylpeptide N-tetradecanoyltransferase (Q5UR64)
- Ajellomyces capsulatus (Darling's disease fungus) (Histoplasma capsulatum): Glycylpeptide N-tetradecanoyltransferase (P34763)
- Amsacta moorei entomopoxvirus (AmEPV): AMV219, Putative glycylpeptide N-tetradecanoyltransferase (Q9EMI7)
- Arabidopsis thaliana (Mouse-ear cress): NMT2, Putative glycylpeptide N-tetradecanoyltransferase 2 (Q94L32); NMT1, Glycylpeptide N-tetradecanoyltransferase 1 (Q9LTR9)
- Aspergillus fumigatus (strain ATCC MYA-4609 / CBS 101355 / FGSC A1100 / Af293) (Neosartorya fumigata): nmt1, Glycylpeptide N-tetradecanoyltransferase (Q9UVX3)
- Caenorhabditis elegans: nmt-1, Probable glycylpeptide N-tetradecanoyltransferase (P46548)
- Candida glabrata (strain ATCC 2001 / BCRC 20586 / JCM 3761 / NBRC 0622 / NRRL Y-65 / CBS 138) (Yeast) (Nakaseomyces glabratus): NMT1, Glycylpeptide N-tetradecanoyltransferase (O74234)
- Cryptococcus deneoformans (strain B-3501A) (Cryptococcus neoformans var. neoformans serotype D): CNBN0070, Glycylpeptide N-tetradecanoyltransferase (P0CP21)
- Cryptococcus deneoformans (strain JEC21 / ATCC MYA-565) (Cryptococcus neoformans var. neoformans serotype D): CNN00080, Glycylpeptide N-tetradecanoyltransferase (P0CP20)
- Cryptococcus neoformans (Filobasidiella neoformans): Glycylpeptide N-tetradecanoyltransferase (P34809)
- Danio rerio (Zebrafish) (Brachydanio rerio): nmt2, Glycylpeptide N-tetradecanoyltransferase 2 (A7YT82; by similarity)
- Debaryomyces hansenii (strain ATCC 36239 / CBS 767 / BCRC 21394 / JCM 1990 / NBRC 0083 / IGC 2968) (Yeast) (Torulaspora hansenii): NMT1, Glycylpeptide N-tetradecanoyltransferase (Q6BJF4)
- Dictyostelium discoideum (Social amoeba): nmt, Glycylpeptide N-tetradecanoyltransferase (Q553B6)
- Drosophila melanogaster (Fruit fly): Nmt, Glycylpeptide N-tetradecanoyltransferase (O61613; physiological direction left-to-right; curator inference; PMID:11139338)
- Eremothecium gossypii (strain ATCC 10895 / CBS 109.51 / FGSC 9923 / NRRL Y-1056) (Yeast) (Ashbya gossypii): NMT1, Glycylpeptide N-tetradecanoyltransferase (Q75EK2)
- Gibberella zeae (strain ATCC MYA-4620 / CBS 123657 / FGSC 9075 / NRRL 31084 / PH-1) (Wheat head blight fungus) (Fusarium graminearum): NMT1, Glycylpeptide N-tetradecanoyltransferase (Q4I061)
- Kluyveromyces lactis (strain ATCC 8585 / CBS 2359 / DSM 70799 / NBRC 1267 / NRRL Y-1140 / WM37) (Yeast) (Candida sphaerica): NMT1, Glycylpeptide N-tetradecanoyltransferase (Q6CMK4)
- Melanoplus sanguinipes entomopoxvirus (MsEPV): MSV072, Putative glycylpeptide N-tetradecanoyltransferase (Q9YW20)
- Mycosarcoma maydis (Corn smut fungus) (Ustilago maydis): NMT1, Glycylpeptide N-tetradecanoyltransferase (Q4PB56)
- Neurospora crassa (strain ATCC 24698 / 74-OR23-1A / CBS 708.71 / DSM 1257 / FGSC 987): gtt-1, Glycylpeptide N-tetradecanoyltransferase (Q7S3C8)
- Pongo abelii (Sumatran orangutan) (Pongo pygmaeus abelii): NMT1, Glycylpeptide N-tetradecanoyltransferase 1 (Q5RAF3; by similarity)
- Rattus norvegicus (Rat): Nmt1, Glycylpeptide N-tetradecanoyltransferase 1 (Q8K1Q0; by similarity)
- Schizosaccharomyces pombe (strain 972 / ATCC 24843) (Fission yeast): nmt1, Glycylpeptide N-tetradecanoyltransferase (O43010)
- Yarrowia lipolytica (strain CLIB 122 / E 150) (Yeast) (Candida lipolytica): NMT1, Glycylpeptide N-tetradecanoyltransferase (Q6C7G2)

Literature: PMID:22865860, PMID:9778369, PMID:2033063, PMID:21698528
